L-rhamnose degradation in Yersinia pestis (strain Pestoides F)

Class: Carbohydrate degradation

Sub-pathway: glycerone phosphate from L-rhamnose
Step 1 of 3: L-rhamnose isomerase, gene rhaA (YPDSF_3643), UniProt A4TRT1, EC 5.3.1.14
  L-rhamnopyranose = L-rhamnulose [RHEA:23160]
  Cofactors: Mn(2+)
  Location: Cytoplasm
  Evidence for the pathway: by sequence model
Step 2 of 3: Rhamnulokinase, gene rhaB (YPDSF_3642), UniProt A4TRT0, EC 2.7.1.5
  L-rhamnulose + ATP = L-rhamnulose 1-phosphate + ADP + H(+) [RHEA:20117]
  Cofactors: Mg(2+)
  Function: Involved in the catabolism of L-rhamnose (6-deoxy-L-mannose). Catalyzes the transfer of the gamma-phosphate group from ATP to the 1-hydroxyl group of L-rhamnulose to yield L-rhamnulose 1-phosphate.
  Evidence for the pathway: by sequence model
Step 3 of 3: Rhamnulose-1-phosphate aldolase, gene rhaD (YPDSF_3644), UniProt A4TRT2, EC 4.1.2.19
  L-rhamnulose 1-phosphate = (S)-lactaldehyde + dihydroxyacetone phosphate [RHEA:19689]
  Cofactors: Zn(2+)
  Location: Cytoplasm
  Function: Catalyzes the reversible cleavage of L-rhamnulose-1-phosphate to dihydroxyacetone phosphate (DHAP) and L-lactaldehyde.
  Evidence for the pathway: by sequence model
